SBML model, repository ICB-DCM/solverstudy: chance1

Organism: Homo sapiens

Compartments: cell (size 1) GO:0005623

Species
- (ADP) adenosine diphosphate: symbol ADP; initial 0.0001; CHEBI:16761; KEGG C00008
- (AGP) alpha-glycerophosphate: symbol AGP; initial 0; KEGG C00623; CHEBI:16221
- (DBP) dibromophenol: symbol DBP; initial 0; CHEBI:33625
- (DGA) 1,3 diphosphoglycerate: symbol DGA; initial 0; KEGG C00236; CHEBI:16001
- (DHA) dihydroxacetone phosphate: symbol DHA; initial 0; KEGG C00111; CHEBI:16108
- (DIH) intramitochondrial reduced diphospyridine nucleotide: symbol DIH; initial 3e-05; CHEBI:16908; KEGG C00004
- (DIN) intramitochondrial diphospyridine nucleotide: symbol DIN; initial 3e-05; KEGG C00003; CHEBI:15846
- (DPH) extramitochondrial reduced diphospyridine nucleotide: symbol DPH; initial 0.0001; CHEBI:16908; KEGG C00004
- (DPN) extramitochondrial diphospyridine nucleotide: symbol DPN; initial 0.0001; CHEBI:15846; KEGG C00003
- (ENG) hexokinase-glucose intermediate: symbol ENG; initial 0; CHEBI:17234; InterPro IPR001312
- (ENZ) hexokinase: symbol ENZ; initial 1e-05; InterPro IPR001312; GO:0004396
- (ETG) phosphofructokinase intermediate: symbol ETG; initial 0; CHEBI:4170; InterPro IPR022463; GO:0008662
- (ETZ) phosphofructokinase: symbol ETZ; initial 1e-05; InterPro IPR022463; GO:0008662
- (GAP) glyceraldehyde 3-phosphate: symbol GAP; initial 0; CHEBI:29052; KEGG C00118
- (GLP) glucose 6-phosphate: symbol GLP; initial 0; CHEBI:4170; KEGG C00092
- (GLU) glucose: symbol GLU; initial 0; KEGG C00293; CHEBI:17234
- (GPP) hexose diphosphate: symbol GPP; initial 0; KEGG C05378; CHEBI:28013
- (LAC) lactate: symbol LAC; initial 0.001; KEGG C00186; CHEBI:422
- (MOB) acyl enzyme intermediate of glyceraldehyde 3-phoshphate dehydrogenase: symbol MOB; initial 0; CHEBI:29052; InterPro IPR006424; GO:0004365
- (MOD) glyceraldehyde 3-phoshphate dehydrogenase-DPN complex: symbol MOD; initial 5e-05; CHEBI:15846; InterPro IPR006424
- (MOX) glyceraldehyde 3-phoshphate dehydrogenase: symbol MOX; initial 0; UniProt P04406 GAPDH; UniProt Q2TSD0; InterPro IPR006424; GO:0004365
- (OXY) oxygen: symbol OXY; initial 0.0005; KEGG C00007; CHEBI:15379
- (PGA) 3 phosphoglycerate: symbol PGA; initial 0; KEGG C00197; CHEBI:17794
- (PID) inorganic phosphate: symbol PID; initial 0.004; CHEBI:18367; KEGG C00009
- (PPP) enzyme intermediate concerned in ATP utilization: symbol PPP; initial 1e-06; CHEBI:15422; CHEBI:16541; GO:0016887
- (PUE) enzyme concerned in ATP utilization: symbol PUE; initial 2e-06; KEGG C00017; CHEBI:16541
- (PYR) pyruvate: symbol PYR; initial 0.001; KEGG C00022; CHEBI:32816
- (TP1) adenosine triphosphate in store 1 (cytoplasm): symbol TP1; initial 0.0005; CHEBI:15422; KEGG C00002
- (TP2) adenosine triphosphate in store 2 (mitochondria): symbol TP2; initial 0.0005; KEGG C00002; CHEBI:15422
- (XI) low energy intermediate in oxidative phosphorylation: symbol XI; initial 2e-05; GO:0045259; GO:0005746
- (XSI) high energy intermediate in oxidative phosphorylation: symbol XSI; initial 2e-05; GO:0045259; GO:0005746
- (XSP) phosphorylated intermediate in oxidative phosphorylation: symbol XSP; initial 2e-05; GO:0005746; GO:0045259

Reactions
1. reaction 1 (non-covalent binding): (GLU) glucose + (ENZ) hexokinase => (ENG) hexokinase-glucose intermediate
   rate = cell * 1e-06 * k * GLU * ENZ
   with k = 3e+09
   EC 2.7.1.1, KEGG R00299, GO:0004396
2. reaction 10 (non-covalent binding): (MOX) glyceraldehyde 3-phoshphate dehydrogenase + (DPN) extramitochondrial diphospyridine nucleotide => (MOD) glyceraldehyde 3-phoshphate dehydrogenase-DPN complex
   rate = cell * 1e-06 * k * MOX * DPN
   with k = 6e+09
   GO:0008943, EC 1.2.1.12, KEGG R01061
3. reaction 11 (phosphorylation): (DGA) 1,3 diphosphoglycerate + (ADP) adenosine diphosphate => (TP1) adenosine triphosphate in store 1 (cytoplasm) + (PGA) 3 phosphoglycerate
   rate = cell * 1e-06 * k * DGA * ADP
   with k = 1e+10
   EC 2.7.2.3, KEGG R01512
4. reaction 12 (phosphorylation): (PGA) 3 phosphoglycerate + (ADP) adenosine diphosphate => (TP1) adenosine triphosphate in store 1 (cytoplasm) + (PYR) pyruvate
   rate = cell * 1e-06 * k * PGA * ADP
   with k = 5e+09
   EC 4.2.1.11, EC 2.7.1.40, KEGG R00658, KEGG R00200, GO:0004634, GO:0004743
5. reaction 13: (PYR) pyruvate + (DPH) extramitochondrial reduced diphospyridine nucleotide => (LAC) lactate + (DPN) extramitochondrial diphospyridine nucleotide
   rate = cell * 1e-06 * k * PYR * DPH
   with k = 5e+08
   EC 1.1.1.27, KEGG R00703, GO:0004459
6. reaction 14: (LAC) lactate + (DPN) extramitochondrial diphospyridine nucleotide => (PYR) pyruvate + (DPH) extramitochondrial reduced diphospyridine nucleotide
   rate = cell * 1e-06 * k * LAC * DPN
   with k = 1e+07
   EC 1.1.1.27, KEGG R00703, GO:0004459
7. reaction 15: (PYR) pyruvate + 4 (DIN) intramitochondrial diphospyridine nucleotide => 4 (DIH) intramitochondrial reduced diphospyridine nucleotide
   rate = cell * 1e-06 * k * PYR * DIN
   with k = 2e+07
   GO:0042867, GO:0006099
8. reaction 16: (DIH) intramitochondrial reduced diphospyridine nucleotide + 3 (XI) low energy intermediate in oxidative phosphorylation + (OXY) oxygen => 3 (XSI) high energy intermediate in oxidative phosphorylation + (DIN) intramitochondrial diphospyridine nucleotide
   rate = cell * 1e-06 * k * DIH * XI * OXY
   with k = 7.5e+12
   GO:0019646
9. reaction 17 (phosphorylation): (XSI) high energy intermediate in oxidative phosphorylation + (PID) inorganic phosphate => (XSP) phosphorylated intermediate in oxidative phosphorylation
   rate = cell * 1e-06 * k * XSI * PID
   with k = 4e+08
   GO:0006119
10. reaction 18 (phosphorylation): (XSP) phosphorylated intermediate in oxidative phosphorylation + (ADP) adenosine diphosphate => (TP2) adenosine triphosphate in store 2 (mitochondria) + (XI) low energy intermediate in oxidative phosphorylation
   rate = cell * 1e-06 * k * XSP * ADP
   with k = 1.5e+10
   GO:0006119
11. reaction 19: (XSI) high energy intermediate in oxidative phosphorylation => (XI) low energy intermediate in oxidative phosphorylation
   modifier: (DBP) dibromophenol (raises the rate)
   rate = cell * 1e-06 * k * XSI * DBP
   with k = 1.2e+08
   GO:0022900
12. reaction 2 (phosphorylation): (ENG) hexokinase-glucose intermediate + (TP1) adenosine triphosphate in store 1 (cytoplasm) => (ADP) adenosine diphosphate + (GLP) glucose 6-phosphate + (ENZ) hexokinase
   rate = cell * 1e-06 * k * ENG * TP1
   with k = 1e+10
   GO:0004396, EC 2.7.1.1, KEGG R00299
13. reaction 20 (transport): (TP2) adenosine triphosphate in store 2 (mitochondria) => (TP1) adenosine triphosphate in store 1 (cytoplasm)
   modifier: (DBP) dibromophenol (raises the rate)
   rate = cell * 1e-06 * k * TP2 * DBP
   with k = 4e+06
   GO:0015867
14. reaction 21 (non-covalent binding): (TP1) adenosine triphosphate in store 1 (cytoplasm) + (PUE) enzyme concerned in ATP utilization => (PPP) enzyme intermediate concerned in ATP utilization
   rate = cell * 1e-06 * k * TP1 * PUE
   with k = 3e+09
   GO:0005524
15. reaction 22 (dephosphorylation): (PPP) enzyme intermediate concerned in ATP utilization => (ADP) adenosine diphosphate + (PUE) enzyme concerned in ATP utilization + (PID) inorganic phosphate
   rate = cell * 1e-06 * k * PPP
   with k = 2e+06
   GO:0006200
16. reaction 3 (non-covalent binding): (GLP) glucose 6-phosphate + (ETZ) phosphofructokinase => (ETG) phosphofructokinase intermediate
   rate = cell * 1e-06 * k * GLP * ETZ
   with k = 4e+10
   EC 2.7.1.4, KEGG R04779, GO:0008865
17. reaction 4 (phosphorylation): (ETG) phosphofructokinase intermediate + (TP1) adenosine triphosphate in store 1 (cytoplasm) => (GPP) hexose diphosphate + (ETZ) phosphofructokinase + (ADP) adenosine diphosphate
   rate = cell * 1e-06 * k * ETG * TP1
   with k = 4e+10
   EC 2.7.1.4, KEGG R04779, GO:0008865
18. reaction 5: (GPP) hexose diphosphate => (GAP) glyceraldehyde 3-phosphate + (DHA) dihydroxacetone phosphate
   rate = cell * 1e-06 * k * GPP
   with k = 100000
   GO:0004332, EC 4.1.2.13, KEGG R01068
19. reaction 6: (DHA) dihydroxacetone phosphate + (DPH) extramitochondrial reduced diphospyridine nucleotide => (AGP) alpha-glycerophosphate + (DPN) extramitochondrial diphospyridine nucleotide
   rate = cell * 1e-06 * k * DHA * DPH
   with k = 2e+09
   GO:0006127, KEGG R00842, EC 1.1.1.8, GO:0004367
20. reaction 7: (AGP) alpha-glycerophosphate + (DPN) extramitochondrial diphospyridine nucleotide => (DHA) dihydroxacetone phosphate + (DPH) extramitochondrial reduced diphospyridine nucleotide
   rate = cell * 1e-06 * k * AGP * DPN
   with k = 8e+07
   GO:0006127, GO:0004367, EC 1.1.1.8, KEGG R00842
21. reaction 8 (biochemical reaction): (GAP) glyceraldehyde 3-phosphate + (MOD) glyceraldehyde 3-phoshphate dehydrogenase-DPN complex => (MOB) acyl enzyme intermediate of glyceraldehyde 3-phoshphate dehydrogenase + (DPH) extramitochondrial reduced diphospyridine nucleotide
   rate = cell * 1e-06 * k * GAP * MOD
   with k = 6e+11
   EC 1.2.1.12, KEGG R01061, GO:0008943
22. reaction 9 (phosphorylation): (MOB) acyl enzyme intermediate of glyceraldehyde 3-phoshphate dehydrogenase + (PID) inorganic phosphate => (DGA) 1,3 diphosphoglycerate + (MOX) glyceraldehyde 3-phoshphate dehydrogenase
   rate = cell * 1e-06 * k * MOB * PID
   with k = 4e+08
   GO:0008943, EC 1.2.1.12, KEGG R01061

Rules and equations
- GPP_0 = GPP / 0.001
- ETG_0 = ETG / 1e-05
- ETZ_0 = ETZ / 1e-05
- GLP_0 = GLP / 0.001
- ADP_0 = ADP / 0.001
- TP1_0 = TP1 / 0.0015
- ENG_0 = ENG / 1.02e-05
- ENZ_0 = ENZ / 1.02e-05
- GLU_0 = GLU / 0.003
- MOX_0 = MOX / 5e-05
- MOB_0 = MOB / 0.0001
- MOD_0 = MOD / 5e-05
- AGP_0 = AGP / 0.0013
- PPP_0 = PPP / 3.06
- PUE_0 = PUE / 3.06e-06
- DBP_0 = DBP / 0.025
- TP2_0 = TP2 / 0.0015
- XSP_0 = XSP / 6e-05
- OXY_0 = OXY / 0.0005
- XSI_0 = XSI / 6e-05
- XI_0 = XI / 6e-05
- DIH_0 = DIH / 7e-05
- DIN_0 = DIN / 7e-05
- LAC_0 = LAC / 0.0012
- PYR_0 = PYR / 0.002
- PGA_0 = PGA / 0.0002
- DGA_0 = DGA / 0.0002
- PID_0 = PID / 0.005
- DPH_0 = DPH / 0.0002
- DPN_0 = DPN / 0.00025
- DHA_0 = DHA / 0.0013
- GAP_0 = GAP / 0.0002

Events
- addition of glucose: when time >= 64, set GLU = 0.003
- addition of uncoupling agent: when time >= 119, set DBP = 0.025